Caption: Top panel: The functional effects of a 7-week daily treatment regimen of orally administered SU9516 in the mdx mouse model of Duchenne muscular dystrophy. Bottom panel: Schematic depicting signaling effects of a 7-week daily treatment regimen of SU9516 in the inhibition of SPAK/OSR1 and the pro-inflammatory NF-κB pathway.
Paper: Commentary: SU9516 increases α7β1 Integrin and Ameliorates Disease Progression in the mdx Mouse Model of Duchenne Muscular Dystrophy. Apurva Sarathy, et al. J Rare Dis Res Treat. 2017;2(5):1-4. PMC6417831, F1
Pathway figure: Top panel: The functional effects of a 7-week daily treatment regimen of orally administered SU9516 in the mdx mouse model of Duchenne muscular dystrophy
